Pathway: AMP biosynthesis via salvage pathway
Organism: Campylobacter jejuni (strain RM1221)

Class: Purine metabolism

Sub-pathway: AMP from ADP
Step 1 of 1: Adenylate kinase, gene adk (CJE0742), UniProt Q5HVD2, EC 2.7.4.3
  AMP + ATP = 2 ADP [RHEA:12973]
  Location: Cytoplasm
  Function: Catalyzes the reversible transfer of the terminal phosphate group between ATP and AMP. Plays an important role in cellular energy homeostasis and in adenine nucleotide metabolism.
  Evidence for the pathway: by sequence model

Sub-pathway: AMP from adenine
Step 1 of 1: Adenine phosphoribosyltransferase, gene apt (CJE1005), UniProt Q5HUN2, EC 2.4.2.7
  AMP + diphosphate = 5-phospho-alpha-D-ribose 1-diphosphate + adenine [RHEA:16609]
  Location: Cytoplasm
  Function: Catalyzes a salvage reaction resulting in the formation of AMP, that is energically less costly than de novo synthesis.
  Evidence for the pathway: by sequence model
